Candidate Homo sapiens genes, from OCR of the figure and alias matching: CGAS, HMGB1, CD28, CXCL9, CCL2, CXCL10, CCL5

Caption: Radiotherapy elicits both antitumor immune responses and immunosuppressive effects. This figure was created using FigDraw. When RT targets cancer cells, it increases MHC class I expression and exposes calreticulin on the cell surface. Irradiation leads to dsDNA formation, the release of tumor-specific peptides, and activation of the cGAS/STING/IFN-I pathway, which enhance antitumor immunity. The transcription and secretion of type I IFN stimulate receptors on tumor cells, DCs, and T cells, remodeling the inflammatory microenvironment. RT induces immunogenic cell death, resulting in the release of DAMPs and nearby TAAs. DAMPs promote transcription related to antigen presentation machinery and support APC maturation. The release of TAAs facilitates priming and activation of effector T cells for antitumor responses. DCs recognize these TAAs and transport them to lymph nodes where they present them to naïve CD8+ T cells via MHC I along with CD80/86 and CD28 co-stimulatory receptors. Activated cytotoxic T cells then enter circulation, migrating toward distant metastases and returning to irradiated tumors for disease elimination. RT stimulates both tumor and stromal cells to produce chemokines such as CXCL9, CXCL10, CXCL11, and CXCL16; these chemokines lead to infiltration by DCs, macrophages, and T cells, further promoting an inflammatory tumor microenvironment. Repeated irradiation induces chronic activation of cGAS-STING signaling that promotes immunosuppression. Type I IFN enhances PD-L1 expression on APCs, inhibiting T-cell function. RT also triggers IDO release which fosters an inhibitory immune microenvironment at the tumor site while stimulating MDSC activity alongside Treg function; this promotes secretion of TGF-β and IL-10, thereby suppressing T-cell activation. Additionally, RT initiates the production of chemokines such as CCL2 and CCL5 in the tumor microenvironment; increased levels drive infiltration by Tregs, macrophages, and MDSCs. APC, antigen-presenting cell; ATP, adenosine triphosphate; cGAS, cyclic GMP-AMP synthase; DAMP, damage-associated molecular pattern; DC, dendritic cells; DSB, double-strand break; dsDNA, double-strand DNA; HMGB1, high mobility group box 1 protein; IDO, indoleamine 2,3-dioxygenase; IFN-I, interferon I; IFN-R, interferon receptor; IL-10, interleukin 10; MDSC, myeloid-derived suppressor cells; MHC, major histocompatibility complex; mtDNA, mitochondrial DNA; PD-1, programmed death 1; PD-L1, programmed death-ligand 1; RT, radiotherapy; STING, stimulator of interferon genes; TAA, tumor-associated antigen; TCR, T-cell receptor; TGF-β, transforming growth factor beta; TLR, toll-like receptor; Treg, regulatory T cell
Paper: Integrated management of immunotherapy and radiotherapy for patients with metastatic non-small cell lung cancer: a narrative review of current landscape and future directions. Xinquan Liang, et al. Transl Lung Cancer Res. 2026 Mar 11;15(3). PMC13071787, F2
Pathway figure: Radiotherapy elicits both antitumor immune responses and immunosuppressive effects
